MNXR157697: Galactolipid galactosyltransferase(18:1(9Z)/16:2(9Z,12Z))

Reaction: 1,2-Diacyl-sn-glycerol(14:0/16:2(9Z,12Z)) (MNXM1091500) + Digalactosyl-diacylglycerol(18:1(9Z)/16:2(9Z,12Z)) (MNXM1092841) = 1,2-Diacyl-3-O-galactosyl-sn-glycerol(14:0/16:2(9Z,12Z)) (MNXM1093364) + 1,2-Diacyl-3-O-galactosyl-sn-glycerol(18:1(9Z)/16:2(9Z,12Z)) (MNXM1093374)
Not balanced or not checked.
Compounds:
- 1,2-Diacyl-sn-glycerol(14:0/16:2(9Z,12Z)) (MNXM1091500; biggM:12dgr140162n4)
- Digalactosyl-diacylglycerol(18:1(9Z)/16:2(9Z,12Z)) (MNXM1092841; biggM:dgdg1819Z162n4)
- 1,2-Diacyl-3-O-galactosyl-sn-glycerol(14:0/16:2(9Z,12Z)) (MNXM1093364; biggM:mgdg140162n4)
- 1,2-Diacyl-3-O-galactosyl-sn-glycerol(18:1(9Z)/16:2(9Z,12Z)) (MNXM1093374; biggM:mgdg1819Z162n4)

The same reaction in each source database:
- BiGG GGGT_OLE_HDDE_9_h (Galactolipid galactosyltransferase(18:1(9Z)/16:2(9Z,12Z))): Digalactosyl-diacylglycerol(18:1(9Z)/16:2(9Z,12Z)) + 1,2-Diacyl-sn-glycerol(14:0/16:2(9Z,12Z)) = 1,2-Diacyl-3-O-galactosyl-sn-glycerol(14:0/16:2(9Z,12Z)) + 1,2-Diacyl-3-O-galactosyl-sn-glycerol(18:1(9Z)/16:2(9Z,12Z))
